Reaction: acetyl-CoA + Alkanate = acetate + Acyl-CoA
Not balanced or not checked.
Compounds:
- acetyl-CoA (MNXM1104266; chebi:57288), C23H34N7O17P3S, charge -4, SMILES CC(=O)SCCNC(=O)CCNC(=O)[C@H](O)C(C)(C)COP(=O)([O-])OP(=O)([O-])OC[C@H]1O[C@@H](N2C=NC3=C2N=CN=C3N)[C@H](O)[C@@H]1OP(=O)([O-])[O-]
- Alkanate (MNXM739621; seedM:cpd12094), CHO2*, charge 0, SMILES [*]C(=O)O[H]
- acetate (MNXM26; chebi:30089), C2H3O2, charge -1, SMILES CC(=O)[O-]
- Acyl-CoA (MNXM729261; seedM:cpd11611), C22H31N7O17P3S*, charge -4, SMILES [*]C(=O)SCCNC(=O)CCNC(=O)[C@H](O)C(C)(C)COP(=O)([O-])OP(=O)([O-])OC[C@H]1O[C@@H](N2C=NC3=C(N)N=CN=C32)[C@H](O)[C@@H]1OP(=O)([O-])[O-]

The same reaction in each source database:
- ModelSEED: Acetate + Acyl-CoA = Acetyl-CoA + Alkanate

Names: Acyl-CoA:acetate CoA-transferase; R00393; acetate CoA-transferase
EC numbers: 2.8.3.8 (acetate CoA-transferase)
Source identifiers: ModelSEED rxn05833
MetaNetX MNXR146921
